Organism: Homo sapiens
Category: Drug Action

Summary
Chloramphenicol, trade names Pentamycetin and Chloromycetin, is a broad spectrum antibiotic originally derived from Streptomyces venezuelae . It inhibits protein synthesis by binding the 50S ribosomal subunit to prevent bacterial growth. Bacterial resistance has occurred through decreased uptake or permeability, ribosomal mutation and inactivation by acetylation. Adverse side effects such as aplastic anemia, bone-marrow suppression or Gray syndrome in neonates and infants have resulted in limited use. However, due to ampicillin-resistant bacterial meningitis, there has been a renewed interest in the drug.

Compounds and other labels in the diagram
Bacterial Ribosome; Chloramphenicol

Pathway: Chloramphenicol Action Pathway - New (PW127416)